Pathway figure: Potent Phytoestrogen 8-Prenylnaringenin: A Friend or a Foe?
Paper: The Potent Phytoestrogen 8-Prenylnaringenin: A Friend or a Foe?. Raimo Pohjanvirta, et al. Int J Mol Sci. 2022 Mar;23(6):3168. PMC8953904, F2
Automatic matches of the figure's words to Mus musculus gene names (unchecked): Star, fa, Far

Caption: Signaling cascades mediated by 8-PN in tissues and cells (BioRender.com, license purchased). First panel: 8-PN affected steroidogenesis through cAMP-dependent pathway in primary culture of porcine Leydig cells []. Second panel: in mouse skeletal muscle, 8-PN stimulated the PI3K/Akt signaling pathway at AS160, which triggers GLUT4 translocation to plasma membrane []. Third panel: 8-PN at physiological concentrations activated the PI3K/Akt/P70S6K1 pathway in mouse myotubes and accelerated muscle recovery from disuse atrophy []. Fourth panel: In mice, 8-PN activated AMPK, which plays a pivotal role in lipid and glucose metabolism in muscle and liver []. Fifth panel: 8-PN is a potential ligand for the human farnesoid X receptor (FXR), based on collective findings from fluorescence titration, molecular docking studies and hydrogen deuterium exchange mass spectrometry []. Sixth panel: 8-PN directly activated the inhibitory NO/cGMP/PKG/VASP pathway in human platelets []. Seventh panel: 8-PN rapidly activated ERK1/2 MAP kinase in MCF-7 cells [].
